Reaction: H2O + Cholesteryl myristate <-> Cholesterol + Myristic acid (SABIO-RK)
MetaNetX Reaction: MNXR130925

Streptomyces sp.: sterol esterase (EC 3.1.1.13), che (Q2AAT6). Source: Novel cholesterol esterase secreted by Streptomyces persists during aqueous long-term storage (PMID 16503286).
  Cholesteryl myristate + H2O => Myristic acid + Cholesterol; activated by Triton X-100; pH 7, 37 °C; kcat/Km(Cholesteryl myristate) 6.91e+04 M^-1 s^-1, kcat 23.5 s^-1, concentration(Triton X-100) 3.33 mg/ml, Km(Cholesteryl myristate) 0.00034 M, concentration(Cholesteryl myristate) 0 to 0.0002 M